Metabolism and prebiotics activity of anthocyanins from black rice (Oryza sativa L.) in vitro
Metabolism and prebiotics activity of anthocyanins from black rice (Oryza sativa L.) in vitro. Yongsheng Zhu, et al. PLoS One. 2018;13(4):e0195754. PMC5891023, F5

Blue metabolites were detected, and grey metabolites were not detected in the GC-MS experiment.

Candidate Homo sapiens genes, from OCR of the figure and alias matching: RAPGEF1
